Glycan: (Man)3 (Cer)1
KEGG glycan G07651

[Properties]
  Mass: 486.4 (Cer)
  Composition: (Man)3 (Cer)1

[Cross-references]
  CCSD
  GlyTouCan: G10419AP
  JCGGDB: JCGG-STR024561
